Relations of Homo sapiens VAV3 in PhosphoSitePlus, through Pathway Commons

VAV3 has its phosphorylation controlled by SRC [PMID 8986718, 9099726, 9822605, 10395673, 11007481, 11917103 and 4 more].
VAV3 has its state changed by SRC [PMID 1374684, 1381348, 2466336, 2833705, 7543144, 7624799 and 133 more].